Riboflavin biosynthesis in Saccharolobus islandicus (strain M.16.27) (Sulfolobus islandicus)

Class: Cofactor biosynthesis

Sub-pathway: riboflavin from 2-hydroxy-3-oxobutyl phosphate and 5-amino-6-(D-ribitylamino)uracil
Step 1 of 2: 6,7-dimethyl-8-ribityllumazine synthase, gene ribH (M1627_1819), UniProt C3MZ62, EC 2.5.1.78
  (2S)-2-hydroxy-3-oxobutyl phosphate + 5-amino-6-(D-ribitylamino)uracil = 6,7-dimethyl-8-(1-D-ribityl)lumazine + phosphate + 2 H2O + H(+) [RHEA:26152]
  Evidence for the pathway: by sequence model
